Pathway figure: Tetra-O-Methyl Nordihydroguaiaretic Acid Broadly Suppresses Cancer Metabolism and Synergistically Induces Strong Anticancer Activity in Combination with Etoposide, Rapamycin and UCN-01
Paper: Tetra-O-Methyl Nordihydroguaiaretic Acid Broadly Suppresses Cancer Metabolism and Synergistically Induces Strong Anticancer Activity in Combination with Etoposide, Rapamycin and UCN-01. Kotohiko Kimura, et al. PLoS One. 2016;11(2):e0148685. PMC4757551, F5
Text mining of the figure suggests these Homo sapiens genes: C2, PCK2, ASNS
Text mining of the figure suggests these Mus musculus genes: ci, C2, Pck2, Asns, H20

Caption: A: A schema for glycolysis-, TCA-cycle-, and mitochondrial electron transport system-related metabolic pathway. The raw data of the metabolite assay is shown in . The selection of can be found in . The upward pointing arrows indicate that the contents of the metabolites associated with these arrows were significantly (p≤0.05) induced by M4N in at least two out of three cell lines (LNCaP, AsPC-1, and L428 cells) under the additional condition that the effect of M4N on the contents of these metabolites in the third cell line was an induction without statistical significant difference, no significant change, or not examined. Meanwhile the downward pointing arrows indicate that the contents of the metabolites associated with these arrows were significantly (p≤0.05) suppressed by M4N in at least two out of three cell lines (LNCaP, AsPC-1, and L428 cells) under the additional condition that the effect of M4N on the contents of these metabolites in the third cell line was a suppression without statistical significant difference, no significant change, or not examined. The exceptions for these rules are glucose 6-phosphate (whose content was suppressed by M4N in all three cell lines but the difference was statistically significant only in L428 cells), 3-phosphoglycerate (whose content was significantly induced by M4N in LNCaP but not in AsPC-1 and L428 cells) and pyruvate (whose content was significantly induced by M4N in AsPC-1 and L428 cells but significantly suppressed in LNCaP cells). 3-Phosphoglycerate and pyruvate are marked with associated upward pointing arrows because the data () indicated that M4N accumulated these metabolites and stalled glycolysis, although how M4N affected these metabolites was variable depending on the cell line (refer to the text). The effect of M4N on ATP content in the whole cells is shown in . The effect of M4N on NDUFS1 expression is shown in . The result indicating the increase in mRNA expression of phosphoenolpyruvate carboxykinase 2 (PCK2) and asparagine synthase (ASNS) by M4N (80 μM) treatment for 6 h was from deep RNA sequencing analysis shown in . B: A schema for lipid metabolic pathway. The meanings of the upward and downward pointing arrows in this schema are the same as those in the schema for glucolysis-, TCA-cycle-, and mitochondrial electron transport system-related metabolic pathway (Fig 5A). Long chain fatty acyl-carnitine includes palmitoylcarnitine (16:1) and oleoylcarnitine (18:1). When fatty acids are degraded through β-oxidation cycle, they need to be converted to acyl-carnitines to be transported inside the mitochondria. Thus the data indicated that M4N should suppress β-oxidation cycle by reducing production of long chain acyl-carnitines.
